The Hedgehog signaling pathway and depiction of key regulatory interfaces
Structure of Sonic Hedgehog protein in complex with zinc(II) and magnesium(II) reveals ion-coordination plasticity relevant to peptide drug design. Rachel Bonn-Breach, et al. Acta Crystallogr D Struct Biol. 2019 Nov 1;75(Pt 11):969-979. PMC6834079, F1

Schematic overview of the Hedgehog signaling pathway and depiction of key regulatory interfaces. (a) The Hedgehog (Hh) protein N-terminal domain is cleaved by the C-terminal domain, yielding Hh-N products (Shh-N, Dhh-N or Ihh-N signified by the Hh protein), inside Hh-producing cells. Addition of cholesterol to the C-terminus and palmitoylation of the N-terminus produces the active, secreted signaling molecule. Shh-N binding to PTCH1 and the co-receptors CDO and BOC alleviates the inhibition of Smoothened (Smo), allowing the dissociation of Gli proteins from the Kif7 and SuFu proteins. Subsequent activation and transport to the nucleus allows the Gli proteins to carry out activation or repression of transcription, including the upregulation of Hh pathway proteins. (b) Cartoon diagram of the quaternary complex between the FNIII domain of co-receptor CDO, a human homologue of Interference Hedgehog (Ihog), bound to Shh-N (PDB entry 3d1m; McLellan et al., 2008). (c) Cartoon diagram of the quaternary complex of the PTCH1 transmembrane receptor bound to Shh-N (PDB entry 6dmy; Gong et al., 2018). (d) Cartoon diagram of the quaternary complex of the HHIP membrane protein bound to Shh-N (PDB entry 2wfx; Bishop et al., 2009).

Candidate Homo sapiens genes, from OCR of the figure and alias matching: SMO, HHIP, PTCH1, KIF7, SUFU, BOC, GLI2
